MNXR162241: Phospholipase D (18:1(9Z)/18:2(9Z,12Z)) (phosphatidylethanolamine)

Reaction: 1-9-octadecenoyl-2-9,12-octadecadienoyl-sn-glycerol-3-phosphate + ethanolamine = Phosphatidylethanolamine(18:1(9Z)/18:2(9Z,12Z)) + H2O
Not balanced or not checked.

The same reaction in each source database:
- BiGG PLDPE_OLE_LNA_c (Phospholipase D (18:1(9Z)/18:2(9Z,12Z)) (phosphatidylethanolamine)): Ethanolamine + H+ + 1-9-octadecenoyl-2-9,12-octadecadienoyl-sn-glycerol-3-phosphate = H2O H2O + Phosphatidylethanolamine(18:1(9Z)/18:2(9Z,12Z))
